OptFlux repository model iFF708: Pentose phosphate pathway
Organism: an organism that the file does not name
21 reactions.

1. Phosphoglucomutase-2
   D-ribose 1-phosphate <=> D-ribose 5-phosphate  (cytosol)

2. Transketolase 2
   D-ribose 5-phosphate + D-xylulose 5-phosphate <=> sedoheptulose 7-phosphate + D-glyceraldehyde 3-phosphate  (cytosol)

3. Putative transaldolase
   sedoheptulose 7-phosphate + D-glyceraldehyde 3-phosphate <=> beta-D-fructofuranose 6-phosphate + D-erythrose 4-phosphate  (cytosol)

4. Transketolase 2
   D-xylulose 5-phosphate + D-erythrose 4-phosphate <=> beta-D-fructofuranose 6-phosphate + D-glyceraldehyde 3-phosphate  (cytosol)

5. Transaldolase
   sedoheptulose 7-phosphate + D-glyceraldehyde 3-phosphate <=> beta-D-fructofuranose 6-phosphate + D-erythrose 4-phosphate  (cytosol)

6. Transketolase 1
   D-xylulose 5-phosphate + D-erythrose 4-phosphate <=> beta-D-fructofuranose 6-phosphate + D-glyceraldehyde 3-phosphate  (cytosol)

7. Transketolase 1
   D-ribose 5-phosphate + D-xylulose 5-phosphate <=> sedoheptulose 7-phosphate + D-glyceraldehyde 3-phosphate  (cytosol)

8. Phosphoglucomutase-1
   D-ribose 1-phosphate <=> D-ribose 5-phosphate  (cytosol)

9. Ribose-5-phosphate isomerase
   D-ribulose 5-phosphate <=> D-ribose 5-phosphate  (cytosol)

10. Phosphoglucomutase-2
   D-glucose 1-phosphate <=> alpha-D-glucose 6-phosphate  (cytosol)

11. Glucose-6-phosphate 1-dehydrogenase
   alpha-D-glucose 6-phosphate + NADP(+) <=> NADPH + 6-O-phosphono-D-glucono-1,5-lactone  (cytosol)

12. Probable 6-phosphogluconolactonase 4
   6-O-phosphono-D-glucono-1,5-lactone => 6-phospho-D-gluconate  (cytosol)

13. 6-phosphogluconate dehydrogenase, decarboxylating 2
   6-phospho-D-gluconate + NADP(+) => NADPH + D-ribulose 5-phosphate + CO2  (cytosol)

14. Ribulose-phosphate 3-epimerase
   D-ribulose 5-phosphate <=> D-xylulose 5-phosphate  (cytosol)

15. 6-phosphogluconate dehydrogenase, decarboxylating 1
   6-phospho-D-gluconate + NADP(+) => NADPH + D-ribulose 5-phosphate + CO2  (cytosol)

16. Probable 6-phosphogluconolactonase 3
   6-O-phosphono-D-glucono-1,5-lactone => 6-phospho-D-gluconate  (cytosol)

17. Probable 6-phosphogluconolactonase 1
   6-O-phosphono-D-glucono-1,5-lactone => 6-phospho-D-gluconate  (cytosol)

18. Probable 6-phosphogluconolactonase 2
   6-O-phosphono-D-glucono-1,5-lactone => 6-phospho-D-gluconate  (cytosol)

19. Phosphoglucomutase-1
   D-glucose 1-phosphate <=> alpha-D-glucose 6-phosphate  (cytosol)

20. Probable ribokinase
   ATP + deoxyribose => ADP + 2-deoxy-D-ribose 5-phosphate  (cytosol)

21. Probable ribokinase
   ATP + D-ribose => D-ribose 5-phosphate + ADP  (cytosol)